a nucleotide sugar (cpd44172) in ModelSEED biochemistry

MetaCyc NUCLEOTIDE-SUGARS

Formed in:
- a nucleotide sugar [inside] <=> a nucleotide sugar [outside] (rxn58755)